A drug

Properties
  Formula: C14H25N4O11P2. Na
  Exact mass: 510.0893
  Mol weight: 510.31

Efficacy
  Nootropic

Name of this drug: Citicoline sodium (USAN)
KEGG drug D03528
Also called: CerAxon (TN)

Classification
  Anatomical Therapeutic Chemical (ATC) classification > N NERVOUS SYSTEM > N06 PSYCHOANALEPTICS > N06B PSYCHOSTIMULANTS, AGENTS USED FOR ADHD AND NOOTROPICS > N06BX Other psychostimulants and nootropics > N06BX06 Citicoline

Comment
  Post-stroke and post-head trauma treatment
  ATC code: N06BX06
  Chemical structure group: DG00978
  Product (DG00978): D00057<JP>

Cross-references
  CAS: 33818-15-4
  PubChem: 17397661
  LigandBox: D03528
  J-GLOBAL: J364.560F
